MNXR177456: tropine acyltransferase

Reaction: ACYL-COA + tropine = CoA + O-acyltropines
Not balanced or not checked.
Compounds:
- ACYL-COA (MNXM491059; seedM:cpd22234), C22H31N7O17P3S*, charge -4, SMILES [*]C(=O)SCCNC(=O)CCNC(=O)[C@H](O)C(C)(C)COP(=O)([O-])OP(=O)([O-])OC[C@H]1O[C@@H](N2C=NC3=C(N)N=CN=C32)[C@H](O)[C@@H]1OP(=O)([O-])[O-]
- tropine (MNXM733338; chebi:57554), C8H16NO, charge 1, SMILES C[NH+]1[C@@H]2CC[C@H]1C[C@@H](O)C2
- CoA (MNXM727276; chebi:57287), C21H32N7O16P3S, charge -4, SMILES CC(C)(COP(=O)([O-])OP(=O)([O-])OC[C@H]1O[C@@H](N2C=NC3=C2N=CN=C3N)[C@H](O)[C@@H]1OP(=O)([O-])[O-])[C@@H](O)C(=O)NCCC(=O)NCCS
- O-acyltropines (MNXM733804; seedM:cpd27698), C9H15NO2*, charge 1, SMILES [*]C(=O)OC1CC2CCC(C1)[NH+]2C
EC numbers: 2.3.1.185 (tropine acyltransferase)

The same reaction in each source database:
- ModelSEED rxn25486 (tropine acyltransferase; RXN-9294.c; TAT; acetyl-CoA:tropan-3-ol acyltransferase; acyl-CoA:tropine O-acyltransferase; tropine acetyltransferase; tropine tigloyltransferase; tropine:acyl-CoA transferase): Tropine + ACYL-COA = CoA + H+ + O-acyltropines
